Reaction: NADH + H+ + 20alpha-Hydroxy-5beta-pregnan-3-one <-> NAD+ + Pregnanediol (SABIO-RK)

Rattus norvegicus: 3(or 17)beta-hydroxysteroid dehydrogenase (EC 1.1.1.51), Akr1c12 (Q2MHD9). Source: Molecular cloning of a novel type of rat cytoplasmic 17beta-hydroxysteroid dehydrogenase distinct from the type 5 isozyme (PMID 16788056).
  - NADH + H+ + 20alpha-Hydroxy-5beta-pregnan-3-one => Pregnanediol + NAD+; tissue liver; rate law Michaelis-Menten; recombinant; pH 7.4, 25 °C; Km(20alpha-Hydroxy-5beta-pregnan-3-one) 1.9e-05 M, kcat/Km(20alpha-Hydroxy-5beta-pregnan-3-one) 833.3 M^-1 s^-1, kcat 0.01667 s^-1, concentration(NADH) 0.0001 M